Bee Venoms
Rattus norvegicus, Comparative Toxicogenomics Database, MeSH D001514

Bee Venoms results in increased expression of mRNA:
- Bcl2 (PMID 26048086)
- Casp3 (PMID 24822179)
- Ocln (PMID 34062221)

Bee Venoms results in decreased expression of protein:
- Il1b (PMID 34062221)

Interactions in context:
- Bee Venoms inhibits the reaction [Aspirin results in increased expression of BAX protein] (PMID 30885738)
- Bee Venoms inhibits the reaction [propionic acid results in decreased expression of BCL2 mRNA] (PMID 26048086)
- [Bleomycin co-treated with Bee Venoms] results in decreased expression of BCL2 mRNA (PMID 24822179)
- Bee Venoms inhibits the reaction [Aspirin results in increased expression of CASP3 mRNA] (PMID 30885738)
- Bee Venoms inhibits the reaction [Aspirin results in increased expression of CASP3 protein] (PMID 30885738)
- Bee Venoms inhibits the reaction [propionic acid results in increased expression of CASP3 mRNA] (PMID 26048086)
- [Bleomycin co-treated with Bee Venoms] results in increased expression of CASP3 mRNA (PMID 24822179)
- Bee Venoms inhibits the reaction [methylmercuric chloride results in decreased expression of CAT protein] (PMID 34062221)
- Bee Venoms inhibits the reaction [propionic acid results in decreased activity of CAT protein] (PMID 26048086)
- Bee Venoms inhibits the reaction [methylmercuric chloride results in decreased expression of CLDN5 mRNA] (PMID 34062221)
- Bee Venoms inhibits the reaction [methylmercuric chloride results in increased expression of IFNG protein] (PMID 34062221)
- Bee Venoms inhibits the reaction [methylmercuric chloride results in decreased expression of IL10 protein] (PMID 34062221)
- Bee Venoms inhibits the reaction [methylmercuric chloride results in increased expression of IL1B protein] (PMID 34062221)
- Bee Venoms inhibits the reaction [Aspirin results in increased expression of MPO protein] (PMID 30885738)
- Bee Venoms inhibits the reaction [methylmercuric chloride results in decreased expression of OCLN mRNA] (PMID 34062221)
- Bee Venoms inhibits the reaction [methylmercuric chloride results in increased expression of TGFB1 mRNA] (PMID 34062221)
- Bee Venoms inhibits the reaction [methylmercuric chloride results in decreased expression of TJP1 mRNA] (PMID 34062221)
- Bee Venoms inhibits the reaction [Aspirin results in increased expression of TNF protein] (PMID 30885738)
- Bee Venoms inhibits the reaction [methylmercuric chloride results in increased expression of TNF protein] (PMID 34062221)

Effects on cell and tissue processes:
- Bee Venoms inhibits the reaction [propionic acid results in increased cell death], in Brain, Neurons (PMID 26048086)
- Bee Venoms promotes the reaction [Bleomycin results in increased cell death], in Lymphocytes (PMID 24822179)
- Bee Venoms inhibits the reaction [propionic acid results in increased cellular response to DNA damage stimulus], in Brain (PMID 26048086)
- Bee Venoms affects exploration behavior (PMID 34062221)
- Bee Venoms affects the reaction [methylmercuric chloride affects exploration behavior] (PMID 34062221)
- Bee Venoms inhibits the reaction [Aspirin results in decreased glutathione biosynthetic process], in Stomach (PMID 30885738)
- Bee Venoms inhibits the reaction [propionic acid results in decreased glutathione biosynthetic process], in Brain (PMID 26048086)
- Bee Venoms inhibits the reaction [[methylmercuric chloride affects glutathione metabolic process] which results in decreased abundance of Glutathione], in Cerebellum (PMID 34062221)
- Bee Venoms affects grooming behavior (PMID 34062221)
- Bee Venoms affects the reaction [methylmercuric chloride affects grooming behavior] (PMID 34062221)
- Bee Venoms inhibits the reaction [Aspirin results in increased lipid catabolic process], in Stomach (PMID 30885738)
- Bee Venoms inhibits the reaction [[methylmercuric chloride affects lipid catabolic process] which results in increased abundance of Malondialdehyde], in Cerebellum (PMID 34062221)
- Bee Venoms inhibits the reaction [propionic acid results in increased lipid catabolic process], in Brain (PMID 26048086)
- Bee Venoms inhibits the reaction [[methylmercuric chloride affects nitric oxide metabolic process] which results in increased abundance of Nitric Oxide], in Cerebellum (PMID 34062221)
- Bee Venoms inhibits the reaction [Bleomycin results in increased positive regulation of apoptotic DNA fragmentation], in Lymphocytes (PMID 24822179)
- Bee Venoms inhibits the reaction [methylmercuric chloride results in increased protein oxidation], in Cerebellum (PMID 34062221)
- Bee Venoms inhibits the reaction [propionic acid results in increased protein oxidation], in Brain (PMID 26048086)
- Bee Venoms affects sensory perception of sound (PMID 34062221)
- Bee Venoms affects the reaction [methylmercuric chloride results in decreased sensory perception of sound] (PMID 34062221)
- Bee Venoms inhibits the reaction [Aspirin results in decreased superoxide dismutase activity], in Stomach (PMID 30885738)
- Bee Venoms inhibits the reaction [propionic acid results in decreased superoxide dismutase activity], in Brain (PMID 26048086)
- Bee Venoms affects swimming behavior (PMID 34062221)
- Bee Venoms affects the reaction [methylmercuric chloride affects swimming behavior] (PMID 34062221)
